Ormdl1 (MGI:MGI:2181669)
GO-CAM causal activity model. Organism: Mus musculus.

Annotated activities:
- Ormdl1 has no recorded molecular function [no data found: GO_REF:0000015]
- Ormdl1 acts causally upstream of or within negative regulation of ceramide biosynthetic process [sequence orthology: PMID 25691431]